Zeatin (cpd00302) in ModelSEED biochemistry

formula C10H13N5O, charge 0, mass 219.0; SMILES C/C(=C\CNc1ncnc2[nH]cnc12)CO; InChIKey UZKQTCBAMSWPJD-FARCUNLSSA-N

Synonyms: (2E)-2-methyl-4-(1H-purin-6-ylamino)-2-buten-1-ol; (2E)-2-methyl-4-(9H-purin-6-ylamino)but-2-en-1-ol; (E)-2-methyl-4-(1H-purin-6-ylamino)-but-2-en-1-ol; (E)-N6-(4-hydroxy-3-methylbut-2-en-1-yl)adenine; (E)-2-Methyl-4-(1H-purin-6-ylamino)but-2-en-1-ol; (E)-2-methyl-4-(1H-purin-6-ylamino)-2-buten-1-ol; (E)-2-methyl-4-(1H-purin-6-ylamino)but-2-en-1-ol; (E)-2-methyl-4-(purin-6-ylamino)-2-buten-1-ol

KEGG C00371; MetaCyc CPD-4210; ChEBI 16522

Formed in:
- H2O + N6-Dimethylallyladenine <=> 2 H+ + Zeatin (rxn07857)
- H2O + trans-Zeatin riboside <=> D-Ribose + Zeatin (rxn07862)
- O2 + N6-Dimethylallyladenine + Reduced flavoprotein <=> H2O + Zeatin + Oxidized flavoprotein (rxn15716)
- H2O + trans-Zeatin riboside <=> Zeatin + beta-D-Ribofuranose (rxn15718)
- H2O + trans-Zeatin riboside monophosphate <=> ribose-5-phosphate + Zeatin (rxn23925)
- H2O + trans-Zeatin riboside <=> Zeatin + RIBOSE (rxn23927)
- Adenine + FADH2 + 3-methyl-4-trans-hydroxy-2-butenal => H2O + FAD + Zeatin (rxn23967, EC 1.5.99.12)
- H+ [outside] + Zeatin [outside] <=> H+ [inside] + Zeatin [inside] (rxn27355)
- N6-Dimethylallyladenine => Zeatin (rxn30839)
- H2O + trans-Zeatin riboside => Zeatin + Ribose (rxn30840)
- Zeatin [inside] <=> Zeatin [outside] (rxn33051)
- H2O + N6-Dimethylallyladenine + Acceptor <=> Zeatin + Donor-H2 (rxn43465)
Consumed in:
- UDP-glucose + Zeatin <=> UDP + H+ + O-beta-D-Glucosylzeatin (rxn01527, EC 2.4.1.203)
- UDP-xylose + Zeatin <=> UDP + H+ + O-beta-D-Xyloxylzeatin (rxn01528, EC 2.4.2.40)
- Zeatin + O-Acetyl-L-serine <=> Acetate + H+ + Lupinate (rxn02247, EC 2.5.1.50)
- NADPH + H+ + Zeatin => NADP + Dihydrozeatin (rxn03972, EC 1.3.1.69)
- UDP-glucose + Zeatin <=> UDP + H+ + trans-Zeatin-7-beta-D-glucoside (rxn07864, EC 2.4.1.-)
- Zeatin + UDP-GLUCOSE <=> UDP + H+ + trans-zeatin-7-N-glucoside (rxn23976, EC 2.4.1.-)
- UDP-glucose + Zeatin <=> UDP + H+ + trans-zeatin-7-N-glucoside (rxn23977, EC 2.4.1.-)
- Zeatin + UDP-GLUCOSE <=> UDP + H+ + trans-zeatin-9-N-glucoside (rxn23978, EC 2.4.1.-)
- UDP-glucose + Zeatin <=> UDP + H+ + trans-zeatin-9-N-glucoside (rxn23979, EC 2.4.1.-)
- Zeatin + UDP-GLUCOSE <=> UDP + H+ + O-beta-D-Glucosylzeatin (rxn23980, EC 2.4.1.203)